Pathway figure: Proposed model for enhanced cytotoxicity due to combination of P-gp and proteasome inhibitors
Paper: P-Glycoprotein Inhibition Sensitizes Human Breast Cancer Cells to Proteasome Inhibitors. Rahul R. Deshmukh, et al. J Cell Biochem. ;118(5):1239-1248. PMC6858998, F7
Automatic matches of the figure's words to Homo sapiens gene names (unchecked): CASC3, CYP3A4, TBC1D9, NFKB1

Caption: Proposed model for enhanced cytotoxicity due to combination of P-gp and proteasome inhibitors. Multiple mechanisms of chemoresistance such as upregulated drug efflux, drug metabolism, NF-κB pathway could be targeted by combining P-gp inhibitors with proteasome inhibitors. Additionally, inhibition of calcium channels might also contribute to the breast cancer cells chemosensitization to proteasome inhibitors.
